Organism: Homo sapiens

Receptors in cell-cell communication lists:
TGFBR2 (TGF-beta receptor type-2): listed by Cellinker (via LIANA)

Ligand: PPP2R2B
Protein name: Serine/threonine-protein phosphatase 2A 55 kDa regulatory subunit B beta isoform